Relations of Homo sapiens CBLIF in Recon X, through Pathway Commons
The pairs below are inferred automatically from reactions and complexes. Any citations are for those, not for the pair itself.

CBLIF controls transport of the chemical cobamamide.
CBLIF is in a complex with AMN; CUBN [PMID 14576052].